Pathway: CTP biosynthesis via de novo pathway
Organism: Streptococcus pyogenes serotype M3 (strain ATCC BAA-595 / MGAS315)

Class: Pyrimidine metabolism

Sub-pathway: UDP from UMP (UMPK route)
Step 1 of 1: Uridylate kinase, gene pyrH (SpyM3_0326), UniProt P0DD72, EC 2.7.4.22
  UMP + ATP = UDP + ADP [RHEA:24400]
  Regulation: Allosterically activated by GTP. Inhibited by UTP.
  Location: Cytoplasm
  Evidence for the pathway: by sequence model

Sub-pathway: CTP from UDP
Step 2 of 2: CTP synthase, gene pyrG (SpyM3_1632), UniProt P0DD70, EC 6.3.4.2
  UTP + L-glutamine + ATP + H2O = CTP + L-glutamate + ADP + phosphate + 2 H(+) [RHEA:26426]
  L-glutamine + H2O = L-glutamate + NH4(+) [RHEA:15889]
  UTP + NH4(+) + ATP = CTP + ADP + phosphate + 2 H(+) [RHEA:16597]
  Regulation: Allosterically activated by GTP, when glutamine is the substrate; GTP has no effect on the reaction when ammonia is the substrate. The allosteric effector GTP functions by stabilizing the protein conformation that binds the tetrahedral intermediate(s) formed during glutamine hydrolysis. Inhibited by the product CTP, via allosteric rather than competitive inhibition.
  Evidence for the pathway: by sequence model
